Organism: Bos taurus
Assembly: Homo-oligomer

Components:
1. MATN1 (Matrilin-1, UniProt E1BMV3)
2. MATN3 (UniProt F1MD94)

Evidence: biological system reconstruction evidence based on inference from background scientific knowledge used in manual assertion (ECO:0005547)
References: PMID 15075323, PMID 10367731, PMID 29310791, PMID 10660556, PMID 9651330

Complex: Matrilin-1 - Matrilin-3 complex
Complex Portal accession: CPX-4523
Also called: Matrilin-1 - Matrilin-3 oligomer

A skeletal extracellular matrix complex that mediates interactions between major components of the extracellular matrix such as collagens and proteoglycans and contributes to their fibrillar network. Apparently restricted to epiphyseal growth and articular cartilage in foetal and neonatal tissues.

Properties: The structure of all matrilins is conserved: one or two von Willebrand factor A-like domains are interspersed by a variable number of epidermal growth factor-like calcium-binding domains and a small, C-terminal coiled-coil alpha-helical domain that facilitates oligomerisation. Matrilin-3 is the only family member with a single von Willebrand factor A-like domain. MATN1 and MATN3 form trimers, tetramers and higher order oligomers. The subunit ratio in heterotetramers has been suggested to be 1:1.

Gene Ontology: matrilin complex (GO:0120216); calcium ion binding (GO:0005509); extracellular matrix structural constituent (GO:0005201); extracellular matrix organization (GO:0030198); extracellular matrix (GO:0031012)